iRC1080: Fatty acid biosynthesis
Organism: Chlamydomonas reinhardtii
59 reactions and 26 genes.

reaction | equation | compartment | EC | gene rule | PMID
3HAD100_1: 3-hydroxyacyl-[acyl-carrier-protein] dehydratase (n-C10:0) | (R)-3-Hydroxydecanoyl-[acyl-carrier protein] ⇌ H2O + Trans-Dec-2-enoyl-[acyl-carrier protein] | chloroplast | 2.3.1.85, 4.2.1.58, 4.2.1.60, 2.3.1.86, 4.2.1.61, 4.2.1.59, 2.3.1.- | (CRv4_Au5_s13_g4608_t1 and CRv4_Au5_s16_g6129_t1) or (CRv4_Au5_s13_g4608_t1 and CRv4_Au5_s17_g7486_t2) or (CRv4_Au5_s13_g4608_t1 and CRv4_Au5_s3_g11300_t1) | -
EAR100x_1: Enoyl-[acyl-carrier-protein] reductase (NADH) (n-C10:0) | H+ + NADH + Trans-Dec-2-enoyl-[acyl-carrier protein] → Decanoyl-ACP (n-C10:0ACP) + NAD+ | chloroplast | 2.3.1.- | (CRv4_Au5_s13_g4608_t1 and CRv4_Au5_s16_g6129_t1) or (CRv4_Au5_s13_g4608_t1 and CRv4_Au5_s17_g7486_t2) or (CRv4_Au5_s13_g4608_t1 and CRv4_Au5_s6_g13296_t1) | -
3OAS120_1: 3-oxoacyl-[acyl-carrier-protein] synthase (n-C12:0) | Decanoyl-ACP (n-C10:0ACP) + Malonyl-[acyl-carrier protein] → 3-Oxododecanoyl-[acyl-carrier protein] + Acyl carrier protein + CO2 | chloroplast | 2.3.1.86 | (CRv4_Au5_s13_g4608_t1 and CRv4_Au5_s10_g406_t1) or (CRv4_Au5_s13_g4608_t1 and CRv4_Au5_s16_g6129_t1) or (CRv4_Au5_s13_g4608_t1 and CRv4_Au5_s17_g7486_t2) or (CRv4_Au5_s13_g4608_t1 and CRv4_Au5_s4_g11616_t1) or (CRv4_Au5_s13_g4608_t1 and CRv4_Au5_s7_g14144_t1) or (CRv4_Au5_s13_g4608_t1 and CRv4_Au5_s22_g9840_t1) | -
3OAR120_1: 3-oxoacyl-[acyl-carrier-protein] reductase (n-C12:0) | 3-Oxododecanoyl-[acyl-carrier protein] + H+ + NADPH ⇌ (R)-3-Hydroxydodecanoyl-[acyl-carrier protein] + NADP+ | chloroplast | 2.3.1.86, 2.3.1.-, 2.3.1.85, 1.1.1.100 | (CRv4_Au5_s13_g4608_t1 and CRv4_Au5_s16_g6129_t1) or (CRv4_Au5_s13_g4608_t1 and CRv4_Au5_s17_g7486_t2) or (CRv4_Au5_s13_g4608_t1 and CRv4_Au5_s3_g10590_t1) | -
3HAD120_1: 3-hydroxyacyl-[acyl-carrier-protein] dehydratase (n-C12:0) | (R)-3-Hydroxydodecanoyl-[acyl-carrier protein] ⇌ H2O + Trans-Dodec-2-enoyl-[acyl-carrier protein] | chloroplast | 2.3.1.85, 4.2.1.58, 4.2.1.60, 2.3.1.86, 4.2.1.61, 4.2.1.59, 2.3.1.- | (CRv4_Au5_s13_g4608_t1 and CRv4_Au5_s16_g6129_t1) or (CRv4_Au5_s13_g4608_t1 and CRv4_Au5_s17_g7486_t2) or (CRv4_Au5_s13_g4608_t1 and CRv4_Au5_s3_g11300_t1) | -
EAR120x_1: Enoyl-[acyl-carrier-protein] reductase (NADH) (n-C12:0) | H+ + NADH + Trans-Dodec-2-enoyl-[acyl-carrier protein] → Dodecanoyl-ACP (n-C12:0ACP) + NAD+ | chloroplast | 2.3.1.- | (CRv4_Au5_s13_g4608_t1 and CRv4_Au5_s17_g7486_t2) or (CRv4_Au5_s13_g4608_t1 and CRv4_Au5_s16_g6129_t1) or (CRv4_Au5_s13_g4608_t1 and CRv4_Au5_s6_g13296_t1) | -
3OAS140_1: 3-oxoacyl-[acyl-carrier-protein] synthase (n-C14:0) | Dodecanoyl-ACP (n-C12:0ACP) + Malonyl-[acyl-carrier protein] → 3-Oxotetradecanoyl-[acyl-carrier protein] + Acyl carrier protein + CO2 | chloroplast | 2.3.1.86 | (CRv4_Au5_s13_g4608_t1 and CRv4_Au5_s10_g406_t1) or (CRv4_Au5_s13_g4608_t1 and CRv4_Au5_s16_g6129_t1) or (CRv4_Au5_s13_g4608_t1 and CRv4_Au5_s17_g7486_t2) or (CRv4_Au5_s13_g4608_t1 and CRv4_Au5_s4_g11616_t1) or (CRv4_Au5_s13_g4608_t1 and CRv4_Au5_s7_g14144_t1) or (CRv4_Au5_s13_g4608_t1 and CRv4_Au5_s22_g9840_t1) | -
3OAR140_1: 3-oxoacyl-[acyl-carrier-protein] reductase (n-C14:0) | 3-Oxotetradecanoyl-[acyl-carrier protein] + H+ + NADPH ⇌ (R)-3-Hydroxytetradecanoyl-[acyl-carrier protein] + NADP+ | chloroplast | 2.3.1.86, 2.3.1.-, 2.3.1.85, 1.1.1.100 | (CRv4_Au5_s13_g4608_t1 and CRv4_Au5_s16_g6129_t1) or (CRv4_Au5_s13_g4608_t1 and CRv4_Au5_s17_g7486_t2) or (CRv4_Au5_s13_g4608_t1 and CRv4_Au5_s3_g10590_t1) | -
3HAD140_1: 3-hydroxyacyl-[acyl-carrier-protein] dehydratase (n-C14:0) | (R)-3-Hydroxytetradecanoyl-[acyl-carrier protein] ⇌ H2O + Trans-Tetradec-2-enoyl-[acyl-carrier protein] | chloroplast | 2.3.1.85, 2.3.1.86, 4.2.1.61, 4.2.1.59, 2.3.1.- | (CRv4_Au5_s13_g4608_t1 and CRv4_Au5_s16_g6129_t1) or (CRv4_Au5_s13_g4608_t1 and CRv4_Au5_s17_g7486_t2) | -
EAR140x_1: Enoyl-[acyl-carrier-protein] reductase (NADH) (n-C14:0) | H+ + NADH + Trans-Tetradec-2-enoyl-[acyl-carrier protein] → Myristoyl-ACP (n-C14:0ACP) + NAD+ | chloroplast | 2.3.1.- | (CRv4_Au5_s13_g4608_t1 and CRv4_Au5_s16_g6129_t1) or (CRv4_Au5_s13_g4608_t1 and CRv4_Au5_s17_g7486_t2) or (CRv4_Au5_s13_g4608_t1 and CRv4_Au5_s6_g13296_t1) | -
3OAS160_1: 3-oxoacyl-[acyl-carrier-protein] synthase (n-C16:0) | Malonyl-[acyl-carrier protein] + Myristoyl-ACP (n-C14:0ACP) → 3-Oxohexadecanoyl-[acyl-carrier protein] + Acyl carrier protein + CO2 | chloroplast | 2.3.1.86 | (CRv4_Au5_s13_g4608_t1 and CRv4_Au5_s10_g406_t1) or (CRv4_Au5_s13_g4608_t1 and CRv4_Au5_s16_g6129_t1) or (CRv4_Au5_s13_g4608_t1 and CRv4_Au5_s17_g7486_t2) or (CRv4_Au5_s13_g4608_t1 and CRv4_Au5_s4_g11616_t1) or (CRv4_Au5_s13_g4608_t1 and CRv4_Au5_s7_g14144_t1) or (CRv4_Au5_s13_g4608_t1 and CRv4_Au5_s22_g9840_t1) | -
3OAR160_1: 3-oxoacyl-[acyl-carrier-protein] reductase (n-C16:0) | 3-Oxohexadecanoyl-[acyl-carrier protein] + H+ + NADPH ⇌ R-3-hydroxypalmitoyl-[acyl-carrier protein] + NADP+ | chloroplast | 2.3.1.86, 2.3.1.-, 2.3.1.85, 1.1.1.100 | (CRv4_Au5_s13_g4608_t1 and CRv4_Au5_s16_g6129_t1) or (CRv4_Au5_s13_g4608_t1 and CRv4_Au5_s17_g7486_t2) or (CRv4_Au5_s13_g4608_t1 and CRv4_Au5_s3_g10590_t1) | -
3HAD160_1: 3-hydroxyacyl-[acyl-carrier-protein] dehydratase (n-C16:0) | R-3-hydroxypalmitoyl-[acyl-carrier protein] ⇌ H2O + Trans-Hexadec-2-enoyl-[acyl-carrier protein] | chloroplast | 2.3.1.85, 2.3.1.86, 4.2.1.61, 4.2.1.59, 2.3.1.- | (CRv4_Au5_s13_g4608_t1 and CRv4_Au5_s16_g6129_t1) or (CRv4_Au5_s13_g4608_t1 and CRv4_Au5_s17_g7486_t2) | -
EAR160x_1: Enoyl-[acyl-carrier-protein] reductase (NADH) (n-C16:0) | H+ + NADH + Trans-Hexadec-2-enoyl-[acyl-carrier protein] → NAD+ + Palmitoyl-ACP (n-C16:0ACP) | chloroplast | 1.3.1.9 | (CRv4_Au5_s13_g4608_t1 and CRv4_Au5_s17_g7486_t2) or (CRv4_Au5_s13_g4608_t1 and CRv4_Au5_s16_g6129_t1) or (CRv4_Au5_s13_g4608_t1 and CRv4_Au5_s6_g13296_t1) | -
3OAS180_1: 3-oxoacyl-[acyl-carrier-protein] synthase (n-C18:0) | Malonyl-[acyl-carrier protein] + Palmitoyl-ACP (n-C16:0ACP) → 3-Oxooctadecanoyl-[acyl-carrier protein] + Acyl carrier protein + CO2 | chloroplast | 2.3.1.41 | (CRv4_Au5_s13_g4608_t1 and CRv4_Au5_s10_g406_t1) or (CRv4_Au5_s13_g4608_t1 and CRv4_Au5_s16_g6129_t1) or (CRv4_Au5_s13_g4608_t1 and CRv4_Au5_s17_g7486_t2) or (CRv4_Au5_s13_g4608_t1 and CRv4_Au5_s7_g14144_t1) or (CRv4_Au5_s13_g4608_t1 and CRv4_Au5_s22_g9840_t1) | -
3OAR180_1: 3-oxoacyl-[acyl-carrier-protein] reductase (n-C18:0) | 3-Oxooctadecanoyl-[acyl-carrier protein] + H+ + NADPH → (R)-3-Hydroxyoctadecanoyl-[acyl-carrier protein] + NADP+ | chloroplast | 1.1.1.100 | (CRv4_Au5_s13_g4608_t1 and CRv4_Au5_s16_g6129_t1) or (CRv4_Au5_s13_g4608_t1 and CRv4_Au5_s17_g7486_t2) or (CRv4_Au5_s13_g4608_t1 and CRv4_Au5_s3_g10590_t1) | -
3HAD180_1: 3-hydroxyacyl-[acyl-carrier-protein] dehydratase (n-C18:0) | (R)-3-Hydroxyoctadecanoyl-[acyl-carrier protein] → H2O + Trans-octadec-2-enoyl-[acyl-carrier protein] | chloroplast | 4.2.1.61, 4.2.1.-, 2.3.1.- | (CRv4_Au5_s13_g4608_t1 and CRv4_Au5_s16_g6129_t1) or (CRv4_Au5_s13_g4608_t1 and CRv4_Au5_s17_g7486_t2) | -
EAR180x_1: Enoyl-[acyl-carrier-protein] reductase (NADH) (n-C18:0) | H+ + NADH + Trans-octadec-2-enoyl-[acyl-carrier protein] → NAD+ + Octadecanoyl-ACP (n-C18:0ACP) | chloroplast | 1.3.1.9 | (CRv4_Au5_s13_g4608_t1 and CRv4_Au5_s16_g6129_t1) or (CRv4_Au5_s13_g4608_t1 and CRv4_Au5_s17_g7486_t2) or (CRv4_Au5_s13_g4608_t1 and CRv4_Au5_s6_g13296_t1) | -
ACP1819ZD9DS: Stearoyl-[acyl-carrier-protein] delta9-desaturase ((9Z)-n-C18:1) | Oxidized ferredoxin + 4 NADPH + O2 + Octadecanoyl-ACP (n-C18:0ACP) → Reduced ferredoxin + 2 H2O + 4 NADP+ + Cis-octadec-9-enoyl-[acyl-carrier protein] ((9Z)-n-C18:1) | chloroplast | - | (CRv4_Au5_s17_g7079_t1 and CRv4_Au5_s13_g4608_t1 and CRv4_Au5_s16_g6229_t1) or (CRv4_Au5_s17_g7079_t1 and CRv4_Au5_s13_g4608_t1 and CRv4_Au5_s17_g7064_t1) or (CRv4_Au5_s17_g7079_t1 and CRv4_Au5_s13_g4608_t1 and CRv4_Au5_s3_g10824_t1) or (CRv4_Au5_s17_g7079_t1 and CRv4_Au5_s13_g4608_t1 and CRv4_Au5_s6_g13523_t1) or (CRv4_Au5_s17_g7079_t1 and CRv4_Au5_s13_g4608_t1 and CRv4_Au5_s7_g14133_t1) | -
FA1819ZACPH: Oleoyl-[acyl-carrier-protein] hydrolase ((9Z)-n-C18:1) | H2O + Cis-octadec-9-enoyl-[acyl-carrier protein] ((9Z)-n-C18:1) → Acyl carrier protein + H+ + Octadecenoate (18:1(9Z)) | chloroplast | - | (CRv4_Au5_s13_g4608_t1 and CRv4_Au5_s6_g12531_t1) or (CRv4_Au5_s13_g4608_t1 and CRv4_Au5_s9_g15253_t1) | -
ACOATA_1: Beta-ketoacyl-acyl-carrier-protein synthase III | Acyl carrier protein + Acetyl-CoA → Acetyl-ACP + CoA | chloroplast | 2.3.1.180, 2.3.1.85, 2.3.1.86, 2.3.1.179, 2.3.1.-, 2.3.1.38, 2.3.1.41 | (CRv4_Au5_s13_g4608_t1 and CRv4_Au5_s16_g6129_t1) or (CRv4_Au5_s13_g4608_t1 and CRv4_Au5_s17_g7486_t2) or (CRv4_Au5_s13_g4608_t1 and CRv4_Au5_s4_g11616_t1) | -
KAS14_1: Beta-ketoacyl-ACP synthase | Acetyl-ACP + Malonyl-[acyl-carrier protein] → Acyl carrier protein + Acetoacetyl-ACP + CO2 | chloroplast | 2.3.1.180, 2.3.1.85, 2.3.1.86, 2.3.1.179, 2.3.1.-, 2.3.1.41 | (CRv4_Au5_s13_g4608_t1 and CRv4_Au5_s10_g406_t1) or (CRv4_Au5_s13_g4608_t1 and CRv4_Au5_s16_g6129_t1) or (CRv4_Au5_s13_g4608_t1 and CRv4_Au5_s17_g7486_t2) or (CRv4_Au5_s13_g4608_t1 and CRv4_Au5_s4_g11616_t1) or (CRv4_Au5_s13_g4608_t1 and CRv4_Au5_s7_g14144_t1) or (CRv4_Au5_s13_g4608_t1 and CRv4_Au5_s22_g9840_t1) | -
MCOATA_1: Malonyl-CoA:[acyl-carrier-protein] S-malonyltransferase | Acyl carrier protein + Malonyl CoA C24H33N7O19P3S ⇌ CoA + Malonyl-[acyl-carrier protein] | chloroplast | 2.3.1.85, 2.3.1.86, 2.3.1.0, 2.3.1.39, 2.3.1.- | (CRv4_Au5_s13_g4608_t1 and CRv4_Au5_s14_g5494_t1) or (CRv4_Au5_s13_g4608_t1 and CRv4_Au5_s16_g6129_t1) or (CRv4_Au5_s13_g4608_t1 and CRv4_Au5_s17_g7486_t2) or (CRv4_Au5_s13_g4608_t1 and CRv4_Au5_s2_g8568_t1) | -
3OAS181_1: 3-oxoacyl-[acyl-carrier-protein] synthase ((11Z)-n-C18:1) | H+ + Cis-hexadec-9-enoyl-[acyl-carrier protein] (n-C16:1) + Malonyl-[acyl-carrier protein] → 3-oxo-cis-vacc-11-enoyl-[acyl-carrier protein] + Acyl carrier protein + CO2 | chloroplast | 2.3.1.179 | (CRv4_Au5_s13_g4608_t1 and CRv4_Au5_s10_g406_t1) or (CRv4_Au5_s13_g4608_t1 and CRv4_Au5_s16_g6129_t1) or (CRv4_Au5_s13_g4608_t1 and CRv4_Au5_s17_g7486_t2) or (CRv4_Au5_s13_g4608_t1 and CRv4_Au5_s7_g14144_t1) or (CRv4_Au5_s13_g4608_t1 and CRv4_Au5_s22_g9840_t1) | -
3OAR181_1: 3-oxoacyl-[acyl-carrier-protein] reductase ((11Z)-n-C18:1) | 3-oxo-cis-vacc-11-enoyl-[acyl-carrier protein] + NADPH → (R)-3-hydroxy-cis-vacc-11-enoyl-[acyl-carrier protein] + NADP+ | chloroplast | 1.1.1.100 | (CRv4_Au5_s13_g4608_t1 and CRv4_Au5_s16_g6129_t1) or (CRv4_Au5_s13_g4608_t1 and CRv4_Au5_s17_g7486_t2) or (CRv4_Au5_s13_g4608_t1 and CRv4_Au5_s3_g10590_t1) | -
3HAD181_1: 3-hydroxyacyl-[acyl-carrier-protein] dehydratase ((11Z)-n-C18:1) | (R)-3-hydroxy-cis-vacc-11-enoyl-[acyl-carrier protein] → H2O + Trans-3-cis-11-vacceoyl-[acyl-carrier protein] | chloroplast | 4.2.1.61 | (CRv4_Au5_s13_g4608_t1 and CRv4_Au5_s16_g6129_t1) or (CRv4_Au5_s13_g4608_t1 and CRv4_Au5_s17_g7486_t2) | -
EAR181x_1: Enoyl-[acyl-carrier-protein] reductase (NADH) ((11Z)-n-C18:1) | H+ + NADH + Trans-3-cis-11-vacceoyl-[acyl-carrier protein] → NAD+ + Cis-octadec-11-enoyl-[acyl-carrier protein] (n-C18:1) | chloroplast | 1.3.1.9 | (CRv4_Au5_s13_g4608_t1 and CRv4_Au5_s16_g6129_t1) or (CRv4_Au5_s13_g4608_t1 and CRv4_Au5_s17_g7486_t2) or (CRv4_Au5_s13_g4608_t1 and CRv4_Au5_s6_g13296_t1) | -
FA181ACPHi: Oleoyl-[acyl-carrier-protein] hydrolase ((11Z)-n-C18:1) | H2O + Cis-octadec-11-enoyl-[acyl-carrier protein] (n-C18:1) → Acyl carrier protein + H+ + Octadecenoate (n-C18:1) | chloroplast | 3.1.2.14 | (CRv4_Au5_s13_g4608_t1 and CRv4_Au5_s6_g12531_t1) or (CRv4_Au5_s13_g4608_t1 and CRv4_Au5_s9_g15253_t1) | -
EAR181y_1: Enoyl-[acyl-carrier-protein] reductase (NADPH) ((11Z)-n-C18:1) | H+ + NADPH + Trans-3-cis-11-vacceoyl-[acyl-carrier protein] → NADP+ + Cis-octadec-11-enoyl-[acyl-carrier protein] (n-C18:1) | chloroplast | 1.3.1.10 | (CRv4_Au5_s13_g4608_t1 and CRv4_Au5_s16_g6129_t1) or (CRv4_Au5_s13_g4608_t1 and CRv4_Au5_s1_g1674_t1) or (CRv4_Au5_s13_g4608_t1 and CRv4_Au5_s17_g7486_t2) | -
3OAS60_1: 3-oxoacyl-[acyl-carrier-protein] synthase (n-C6:0) | Butyryl-ACP (n-C4:0ACP) + Malonyl-[acyl-carrier protein] → 3-Oxohexanoyl-[acyl-carrier protein] + Acyl carrier protein + CO2 | chloroplast | 2.3.1.86 | (CRv4_Au5_s13_g4608_t1 and CRv4_Au5_s10_g406_t1) or (CRv4_Au5_s13_g4608_t1 and CRv4_Au5_s16_g6129_t1) or (CRv4_Au5_s13_g4608_t1 and CRv4_Au5_s17_g7486_t2) or (CRv4_Au5_s13_g4608_t1 and CRv4_Au5_s4_g11616_t1) or (CRv4_Au5_s13_g4608_t1 and CRv4_Au5_s7_g14144_t1) or (CRv4_Au5_s13_g4608_t1 and CRv4_Au5_s22_g9840_t1) | -
3OAR60_1: 3-oxoacyl-[acyl-carrier-protein] reductase (n-C6:0) | 3-Oxohexanoyl-[acyl-carrier protein] + H+ + NADPH ⇌ (R)-3-Hydroxyhexanoyl-[acyl-carrier protein] + NADP+ | chloroplast | 2.3.1.86, 2.3.1.-, 2.3.1.85, 1.1.1.100 | (CRv4_Au5_s13_g4608_t1 and CRv4_Au5_s16_g6129_t1) or (CRv4_Au5_s13_g4608_t1 and CRv4_Au5_s17_g7486_t2) or (CRv4_Au5_s13_g4608_t1 and CRv4_Au5_s3_g10590_t1) | -
3HAD60_1: 3-hydroxyacyl-[acyl-carrier-protein] dehydratase (n-C6:0) | (R)-3-Hydroxyhexanoyl-[acyl-carrier protein] ⇌ H2O + Trans-Hex-2-enoyl-[acyl-carrier protein] | chloroplast | 2.3.1.85, 4.2.1.58, 2.3.1.86, 4.2.1.59, 2.3.1.- | (CRv4_Au5_s13_g4608_t1 and CRv4_Au5_s16_g6129_t1) or (CRv4_Au5_s13_g4608_t1 and CRv4_Au5_s17_g7486_t2) | -
EAR60x_1: Enoyl-[acyl-carrier-protein] reductase (NADH) (n-C6:0) | H+ + NADH + Trans-Hex-2-enoyl-[acyl-carrier protein] → Hexanoyl-ACP (n-C6:0ACP) + NAD+ | chloroplast | 2.3.1.- | (CRv4_Au5_s13_g4608_t1 and CRv4_Au5_s17_g7486_t2) or (CRv4_Au5_s13_g4608_t1 and CRv4_Au5_s16_g6129_t1) or (CRv4_Au5_s13_g4608_t1 and CRv4_Au5_s6_g13296_t1) | -
3OAS80_1: 3-oxoacyl-[acyl-carrier-protein] synthase (n-C8:0) | Hexanoyl-ACP (n-C6:0ACP) + Malonyl-[acyl-carrier protein] → 3-Oxooctanoyl-[acyl-carrier protein] + Acyl carrier protein + CO2 | chloroplast | 2.3.1.86 | (CRv4_Au5_s13_g4608_t1 and CRv4_Au5_s10_g406_t1) or (CRv4_Au5_s13_g4608_t1 and CRv4_Au5_s16_g6129_t1) or (CRv4_Au5_s13_g4608_t1 and CRv4_Au5_s17_g7486_t2) or (CRv4_Au5_s13_g4608_t1 and CRv4_Au5_s4_g11616_t1) or (CRv4_Au5_s13_g4608_t1 and CRv4_Au5_s7_g14144_t1) or (CRv4_Au5_s13_g4608_t1 and CRv4_Au5_s22_g9840_t1) | -
3OAR80_1: 3-oxoacyl-[acyl-carrier-protein] reductase (n-C8:0) | 3-Oxooctanoyl-[acyl-carrier protein] + H+ + NADPH ⇌ (R)-3-Hydroxyoctanoyl-[acyl-carrier protein] + NADP+ | chloroplast | 2.3.1.86, 2.3.1.-, 2.3.1.85, 1.1.1.100 | (CRv4_Au5_s13_g4608_t1 and CRv4_Au5_s16_g6129_t1) or (CRv4_Au5_s13_g4608_t1 and CRv4_Au5_s17_g7486_t2) or (CRv4_Au5_s13_g4608_t1 and CRv4_Au5_s3_g10590_t1) | -
3HAD80_1: 3-hydroxyacyl-[acyl-carrier-protein] dehydratase (n-C8:0) | (R)-3-Hydroxyoctanoyl-[acyl-carrier protein] ⇌ H2O + Trans-Oct-2-enoyl-[acyl-carrier protein] | chloroplast | 2.3.1.85, 4.2.1.58, 2.3.1.86, 4.2.1.61, 4.2.1.59, 2.3.1.- | (CRv4_Au5_s13_g4608_t1 and CRv4_Au5_s16_g6129_t1) or (CRv4_Au5_s13_g4608_t1 and CRv4_Au5_s17_g7486_t2) or (CRv4_Au5_s13_g4608_t1 and CRv4_Au5_s3_g11300_t1) | -
EAR80x_1: Enoyl-[acyl-carrier-protein] reductase (NADH) (n-C8:0) | H+ + NADH + Trans-Oct-2-enoyl-[acyl-carrier protein] → NAD+ + Octanoyl-ACP (n-C8:0ACP) | chloroplast | 2.3.1.- | (CRv4_Au5_s13_g4608_t1 and CRv4_Au5_s16_g6129_t1) or (CRv4_Au5_s13_g4608_t1 and CRv4_Au5_s17_g7486_t2) or (CRv4_Au5_s13_g4608_t1 and CRv4_Au5_s6_g13296_t1) | -
3OAS100_1: 3-oxoacyl-[acyl-carrier-protein] synthase (n-C10:0) | Malonyl-[acyl-carrier protein] + Octanoyl-ACP (n-C8:0ACP) → 3-Oxodecanoyl-[acyl-carrier protein] + Acyl carrier protein + CO2 | chloroplast | 2.3.1.86 | (CRv4_Au5_s13_g4608_t1 and CRv4_Au5_s10_g406_t1) or (CRv4_Au5_s13_g4608_t1 and CRv4_Au5_s16_g6129_t1) or (CRv4_Au5_s13_g4608_t1 and CRv4_Au5_s17_g7486_t2) or (CRv4_Au5_s13_g4608_t1 and CRv4_Au5_s4_g11616_t1) or (CRv4_Au5_s13_g4608_t1 and CRv4_Au5_s7_g14144_t1) or (CRv4_Au5_s13_g4608_t1 and CRv4_Au5_s22_g9840_t1) | -
3OAR100_1: 3-oxoacyl-[acyl-carrier-protein] reductase (n-C10:0) | 3-Oxodecanoyl-[acyl-carrier protein] + H+ + NADPH ⇌ (R)-3-Hydroxydecanoyl-[acyl-carrier protein] + NADP+ | chloroplast | 2.3.1.86, 2.3.1.-, 2.3.1.85, 1.1.1.100 | (CRv4_Au5_s13_g4608_t1 and CRv4_Au5_s16_g6129_t1) or (CRv4_Au5_s13_g4608_t1 and CRv4_Au5_s17_g7486_t2) or (CRv4_Au5_s13_g4608_t1 and CRv4_Au5_s3_g10590_t1) | -
FA80ACPHi_1: Fatty-acyl-ACP hydrolase (n-C8:0) | H2O + Octanoyl-ACP (n-C8:0ACP) → Acyl carrier protein + H+ + Octanoate (n-C8:0) | chloroplast | 3.1.2.21 | (CRv4_Au5_s13_g4608_t1 and CRv4_Au5_s6_g12531_t1) or (CRv4_Au5_s13_g4608_t1 and CRv4_Au5_s9_g15253_t1) | -
EAR80y_1: Enoyl-[acyl-carrier-protein] reductase (NADPH) (n-C8:0) | H+ + NADPH + Trans-Oct-2-enoyl-[acyl-carrier protein] → NADP+ + Octanoyl-ACP (n-C8:0ACP) | chloroplast | 2.3.1.86 | (CRv4_Au5_s13_g4608_t1 and CRv4_Au5_s16_g6129_t1) or (CRv4_Au5_s13_g4608_t1 and CRv4_Au5_s1_g1674_t1) or (CRv4_Au5_s13_g4608_t1 and CRv4_Au5_s17_g7486_t2) | -
EAR60y_1: Enoyl-[acyl-carrier-protein] reductase (NADPH) (n-C6:0) | H+ + NADPH + Trans-Hex-2-enoyl-[acyl-carrier protein] → Hexanoyl-ACP (n-C6:0ACP) + NADP+ | chloroplast | 2.3.1.86 | (CRv4_Au5_s13_g4608_t1 and CRv4_Au5_s1_g1674_t1) or (CRv4_Au5_s13_g4608_t1 and CRv4_Au5_s16_g6129_t1) or (CRv4_Au5_s13_g4608_t1 and CRv4_Au5_s17_g7486_t2) | -
3OAR40_1: 3-oxoacyl-[acyl-carrier-protein] reductase (n-C4:0) | Acetoacetyl-ACP + H+ + NADPH ⇌ (R)-3-Hydroxybutanoyl-[acyl-carrier protein] + NADP+ | chloroplast | 2.3.1.86, 2.3.1.-, 2.3.1.85, 1.1.1.100 | (CRv4_Au5_s13_g4608_t1 and CRv4_Au5_s16_g6129_t1) or (CRv4_Au5_s13_g4608_t1 and CRv4_Au5_s17_g7486_t2) or (CRv4_Au5_s13_g4608_t1 and CRv4_Au5_s3_g10590_t1) | -
3HAD40_1: 3-hydroxyacyl-[acyl-carrier-protein] dehydratase (n-C4:0) | (R)-3-Hydroxybutanoyl-[acyl-carrier protein] ⇌ But-2-enoyl-[acyl-carrier protein] + H2O | chloroplast | 2.3.1.85, 4.2.1.58, 2.3.1.86, 4.2.1.59, 2.3.1.- | (CRv4_Au5_s13_g4608_t1 and CRv4_Au5_s16_g6129_t1) or (CRv4_Au5_s13_g4608_t1 and CRv4_Au5_s17_g7486_t2) | -
EAR40x_1: Enoyl-[acyl-carrier-protein] reductase (NADH) (n-C4:0) | But-2-enoyl-[acyl-carrier protein] + H+ + NADH → Butyryl-ACP (n-C4:0ACP) + NAD+ | chloroplast | 2.3.1.- | (CRv4_Au5_s13_g4608_t1 and CRv4_Au5_s17_g7486_t2) or (CRv4_Au5_s13_g4608_t1 and CRv4_Au5_s16_g6129_t1) or (CRv4_Au5_s13_g4608_t1 and CRv4_Au5_s6_g13296_t1) | -
EAR40y_1: Enoyl-[acyl-carrier-protein] reductase (NADPH) (n-C4:0) | But-2-enoyl-[acyl-carrier protein] + H+ + NADPH → Butyryl-ACP (n-C4:0ACP) + NADP+ | chloroplast | 2.3.1.86 | CRv4_Au5_s1_g1674_t1 and CRv4_Au5_s13_g4608_t1 | -
FA180ACPHi: Fatty-acyl-ACP hydrolase (n-C18:0) | H2O + Octadecanoyl-ACP (n-C18:0ACP) → Acyl carrier protein + H+ + Octadecanoate (n-C18:0) | chloroplast | 3.1.2.14 | (CRv4_Au5_s13_g4608_t1 and CRv4_Au5_s16_g6129_t1) or (CRv4_Au5_s13_g4608_t1 and CRv4_Au5_s17_g7486_t2) or (CRv4_Au5_s13_g4608_t1 and CRv4_Au5_s6_g12531_t1) or (CRv4_Au5_s13_g4608_t1 and CRv4_Au5_s9_g15253_t1) | -
ACP1619ZD9DS: Acyl-[acyl-carrier-protein] delta9-desaturase ((9Z)-n-C16:1) | Oxidized ferredoxin + 4 NADPH + O2 + Palmitoyl-ACP (n-C16:0ACP) → Reduced ferredoxin + 2 H2O + Cis-hexadec-9-enoyl-[acyl-carrier protein] (n-C16:1) + 4 NADP+ | chloroplast | - | (CRv4_Au5_s17_g7079_t1 and CRv4_Au5_s13_g4608_t1 and CRv4_Au5_s16_g6229_t1) or (CRv4_Au5_s17_g7079_t1 and CRv4_Au5_s13_g4608_t1 and CRv4_Au5_s17_g7064_t1) or (CRv4_Au5_s17_g7079_t1 and CRv4_Au5_s13_g4608_t1 and CRv4_Au5_s3_g10824_t1) or (CRv4_Au5_s17_g7079_t1 and CRv4_Au5_s13_g4608_t1 and CRv4_Au5_s6_g13523_t1) or (CRv4_Au5_s17_g7079_t1 and CRv4_Au5_s13_g4608_t1 and CRv4_Au5_s7_g14133_t1) | -
FA161ACPHi_1: Fatty-acyl-ACP hydrolase ((9Z)-n-C16:1) | H2O + Cis-hexadec-9-enoyl-[acyl-carrier protein] (n-C16:1) → Acyl carrier protein + H+ + Hexadecenoate (n-C16:1) | chloroplast | 3.1.2.14 | (CRv4_Au5_s13_g4608_t1 and CRv4_Au5_s6_g12531_t1) or (CRv4_Au5_s13_g4608_t1 and CRv4_Au5_s9_g15253_t1) | -
FA160ACPHi_1: Fatty-acyl-ACP hydrolase (n-C16:0) | H2O + Palmitoyl-ACP (n-C16:0ACP) → Acyl carrier protein + H+ + Hexadecanoate (n-C16:0) | chloroplast | 3.1.2.14 | (CRv4_Au5_s13_g4608_t1 and CRv4_Au5_s16_g6129_t1) or (CRv4_Au5_s13_g4608_t1 and CRv4_Au5_s17_g7486_t2) or (CRv4_Au5_s13_g4608_t1 and CRv4_Au5_s6_g12531_t1) or (CRv4_Au5_s13_g4608_t1 and CRv4_Au5_s9_g15253_t1) | -
EAR160y_1: Enoyl-[acyl-carrier-protein] reductase (NADPH) (n-C16:0) | H+ + NADPH + Trans-Hexadec-2-enoyl-[acyl-carrier protein] → NADP+ + Palmitoyl-ACP (n-C16:0ACP) | chloroplast | 1.3.1.10 | (CRv4_Au5_s13_g4608_t1 and CRv4_Au5_s1_g1674_t1) or (CRv4_Au5_s13_g4608_t1 and CRv4_Au5_s16_g6129_t1) or (CRv4_Au5_s13_g4608_t1 and CRv4_Au5_s17_g7486_t2) | -
FA140ACPHi_1: Fatty-acyl-ACP hydrolase (n-C14:0) | H2O + Myristoyl-ACP (n-C14:0ACP) → Acyl carrier protein + H+ + Tetradecanoate (n-C14:0) | chloroplast | 3.1.2.14 | (CRv4_Au5_s13_g4608_t1 and CRv4_Au5_s6_g12531_t1) or (CRv4_Au5_s13_g4608_t1 and CRv4_Au5_s9_g15253_t1) | -
EAR140y_1: Enoyl-[acyl-carrier-protein] reductase (NADPH) (n-C14:0) | H+ + NADPH + Trans-Tetradec-2-enoyl-[acyl-carrier protein] → Myristoyl-ACP (n-C14:0ACP) + NADP+ | chloroplast | 2.3.1.86 | (CRv4_Au5_s13_g4608_t1 and CRv4_Au5_s16_g6129_t1) or (CRv4_Au5_s13_g4608_t1 and CRv4_Au5_s1_g1674_t1) or (CRv4_Au5_s13_g4608_t1 and CRv4_Au5_s17_g7486_t2) | -
FA120ACPHi_1: Fatty-acyl-ACP hydrolase (n-C12:0) | Dodecanoyl-ACP (n-C12:0ACP) + H2O → Acyl carrier protein + Dodecanoate (n-C12:0) + H+ | chloroplast | 3.1.2.21 | (CRv4_Au5_s13_g4608_t1 and CRv4_Au5_s6_g12531_t1) or (CRv4_Au5_s13_g4608_t1 and CRv4_Au5_s9_g15253_t1) | -
EAR120y_1: Enoyl-[acyl-carrier-protein] reductase (NADPH) (n-C12:0) | H+ + NADPH + Trans-Dodec-2-enoyl-[acyl-carrier protein] → Dodecanoyl-ACP (n-C12:0ACP) + NADP+ | chloroplast | 2.3.1.86 | (CRv4_Au5_s13_g4608_t1 and CRv4_Au5_s1_g1674_t1) or (CRv4_Au5_s13_g4608_t1 and CRv4_Au5_s16_g6129_t1) or (CRv4_Au5_s13_g4608_t1 and CRv4_Au5_s17_g7486_t2) | -
FA100ACPHi_1: Fatty-acyl-ACP hydrolase (n-C10:0) | Decanoyl-ACP (n-C10:0ACP) + H2O → Acyl carrier protein + Decanoate (n-C10:0) + H+ | chloroplast | 3.1.2.21 | (CRv4_Au5_s13_g4608_t1 and CRv4_Au5_s6_g12531_t1) or (CRv4_Au5_s13_g4608_t1 and CRv4_Au5_s9_g15253_t1) | -
EAR100y_1: Enoyl-[acyl-carrier-protein] reductase (NADPH) (n-C10:0) | H+ + NADPH + Trans-Dec-2-enoyl-[acyl-carrier protein] → Decanoyl-ACP (n-C10:0ACP) + NADP+ | chloroplast | 2.3.1.86 | (CRv4_Au5_s13_g4608_t1 and CRv4_Au5_s16_g6129_t1) or (CRv4_Au5_s13_g4608_t1 and CRv4_Au5_s1_g1674_t1) or (CRv4_Au5_s13_g4608_t1 and CRv4_Au5_s17_g7486_t2) | -
ACCOAC_1: Acetyl-CoA carboxylase (biotin-dependent) | Acetyl-CoA + Carboxybiotin-carboxyl-carrier protein + H+ ⇌ Holo-[carboxylase] + Malonyl CoA C24H33N7O19P3S | chloroplast | 6.4.1.2 | (CRv4_Au5_s17_g7349_t1 and CRv4_Au5_s12_g2759_t1) or (CRv4_Au5_s17_g7349_t1 and CRv4_Au5_s12_g3449_t1) or (CRv4_Au5_s17_g7349_t1 and CRv4_Au5_s8_g14652_t1) or (CRv4_Au5_s1_g1722_t1 and CRv4_Au5_s12_g2759_t1) or (CRv4_Au5_s1_g1722_t1 and CRv4_Au5_s12_g3449_t1) or (CRv4_Au5_s1_g1722_t1 and CRv4_Au5_s8_g14652_t1) | -
BTNC: Biotin carboxylase | ATP + Holo-[carboxylase] + Bicarbonate → ADP + Carboxybiotin-carboxyl-carrier protein + H+ + Phosphate | chloroplast | 6.4.1.1, 6.3.4.14 | (CRv4_Au5_s8_g14652_t1 and CRv4_Au5_s1_g1722_t1) or (CRv4_Au5_s8_g14652_t1 and CRv4_Au5_s17_g7349_t1) | -